A KEGG ortholog group

[Pathways]
  Viral replication (map03240)

[Functional classification]
  KEGG Orthology (KO) > Brite Hierarchies > Viral protein families > Viral proteins
  Enzymes > 2. Transferases > 2.7  Transferring phosphorus-containing groups > 2.7.7  Nucleotidyltransferases > 2.7.7.7  DNA-directed DNA polymerase
  Viral proteins > dsDNA viruses > Other herpesvirus
  DNA polymerases [br01612.html] > DNA polymerases in prokaryotes, eukaryotes and viruses

This ortholog is Herpesviridae DNA polymerase catalytic subunit.
KEGG ortholog K18964
Symbol: UL30, UL54, BALF5, U38
EC: 2.7.7.7

[Cross-references]
  GO: 0003887

[References]
  Crute JJ and Lehman IR. Herpes simplex-1 DNA polymerase. Identification of an intrinsic 5'----3' exonuclease with ribonuclease H activity. J Biol Chem 264:19266-70 (1989) PMID:2553735
  Martin M et al. Opposite effect of two cytomegalovirus DNA polymerase mutations on replicative capacity and polymerase activity. Antivir Ther 15:579-86 (2010) doi:10.3851/IMP1565
